MNXR172142: alcohol dehydrogenase (nicotinoprotein)

Reaction: 2-phenylethanol (MNXM2476) + N,N-dimethyl-4-nitrosoaniline (MNXM2697) = 4-(hydroxylamino)-N,N-dimethylaniline (MNXM2616) + 2-phenylacetaldehyde (MNXM473)
Mass and charge balanced.
EC numbers: 1.1.99.36 (alcohol dehydrogenase (nicotinoprotein))

The same reaction in each source database:
- SABIO-RK 14252: Phenylethyl alcohol + N,N-Dimethyl-4-nitrosoaniline = Phenylacetaldehyde + 4-(Hydroxylamino)-N,N-dimethylaniline
